Curated chemical-gene interactions, Comparative Toxicogenomics Database
Organism: Danio rerio

Effects on cell and tissue processes:
- the compound affects embryo development, in Embryo, Nonmammalian (PMID 34838787)
- [the compound affects embryo development] which results in decreased pigmentation, in Embryo, Nonmammalian, Body Regions (PMID 34838787)
- the compound affects regulation of heart rate, in Embryo, Nonmammalian (PMID 34838787)
- the compound inhibits the reaction [Epinephrine affects regulation of heart rate], in Embryo, Nonmammalian (PMID 34838787)

Compound: Labetalol (MeSH D007741)
